GPKOW: pathway-derived functional interactions
Reactome functional interaction network. Organism: Homo sapiens.

- GPKOW acts on [catalysis, same complex, shared input] CWC25, DHX38.
- GPKOW acts on [catalysis, shared input] CASC3, DHX35, GPATCH1, MAGOH, MAGOHB, NSRP1, PPIG, PPIL4, PPWD1, RBM8A, SYF2, UPF3B, WDR70, YJU2.
- GPKOW is acted on by [catalysis, same complex, shared input] ACIN1, ALYREF, BUD13, CDC40, CHERP, DDX23, DDX39B, DDX42, DDX46, DDX5, DHX15, DHX9, EFTUD2, FUS, GTF2F1, GTF2F2, HNRNPA1, HNRNPA2B1, HNRNPA3, HNRNPC, HNRNPD, HNRNPF, HNRNPH1, HNRNPH2, HNRNPK, HNRNPL, HNRNPM, HNRNPR, HNRNPU, MFAP1, MTREX, NCBP1, NCBP2, PCBP1, PCBP2, PHF5A, PNN, POLR2A, POLR2B, POLR2C, POLR2D, POLR2E, POLR2F, POLR2G, POLR2H, POLR2I, POLR2J, POLR2K, POLR2L, PQBP1, PRPF6, PRPF8, PTBP1, PUF60, RBM10, RBM17, RBMX, RBMX2, RNPS1, SAP18, SF3A1, SF3A2, SF3A3, SF3B1, SF3B2, SF3B3, SF3B4, SF3B5, SF3B6, SMNDC1, SNIP1, SNRNP200, SNRNP40, SNRPA1, SNRPB, SNRPB2, SNRPD1, SNRPD2, SNRPD3, SNRPE, SNRPF, SNRPG, SNRPN, SRRM1, SRRM2, SRRT, SRSF1, SRSF10, SRSF11, SRSF12, SRSF2, SRSF3, SRSF4, SRSF5, SRSF6, SRSF7, SRSF8, SRSF9, TRA2B, TXNL4A, U2AF1, U2AF1L4, U2AF2, U2SURP, WBP11, YBX1.
- GPKOW is acted on by [catalysis, shared input] IK, PRPF38A, SMU1, TCERG1, UBL5, WBP4, ZMAT2.
- GPKOW is functionally linked, without direction, to [same complex, shared input] AQR, BCAS2, BUD31, CCDC12, CDC5L, CRNKL1, CTNNBL1, CWC15, CWC22, CWC27, DHX16, EIF4A3, HSPA8, ISY1, PLRG1, PPIE, PPIL1, PPIL2, PPIL3, PRCC, PRPF19, RBM22, RNF113A, SNW1, XAB2, ZNF830.
- GPKOW is functionally linked, without direction, to [same complex] CCAR1, CD2BP2, CLP1, CPSF1, CPSF2, CPSF3, CPSF4, CPSF6, CPSF7, CSTF1, CSTF2, CSTF2T, CSTF3, DNAJC8, ELAVL1, ELAVL2, FIP1L1, HNRNPA0, HNRNPUL1, NUDT21, PABPN1, PAPOLA, PCF11, RBM5, SUGP1, SYMPK, WDR33.